Pathway figure: Direct target genes of hypoxia-mediated hypoxia-inducible factor-1A (HIF-1A) signaling
Paper: Hypoxia-mediated carbohydrate metabolism and transport promote early-stage murine follicle growth and survival. Yogeshwar Makanji, et al. Am J Physiol Endocrinol Metab. 2014 Apr 15;306(8):E893-E903. PMC3989738, F6
Automatic matches of the figure's words to Homo sapiens gene names (unchecked): SLC2A3, VEGFA, SLC2A1, P4HB, HIF1A, EDN1, PGK1, LDHA, HMOX1

Caption: Direct target genes of hypoxia-mediated hypoxia-inducible factor-1α (HIF-1α) signaling. Culture of early secondary follicles under hypoxic conditions resulted in downregulation of the prolyl hydroxylase P4hb. Based on previous work, P4hb downregulation would prevent ubiquitin-mediated degradation of HIF-1α and allow formation of the HIF complex (HIF-1α:HIF-1β) to activate transcription of target genes. Consistent with these findings, our data suggest that whereas Hif1α expression was not different between follicles cultured at 2.5 and 20% O2, prevention of HIF-1α degradation and activation of the HIF complex led to upregulation of target genes Slc2a3, Vegfa, Slc2a1, Edn1, Pgk1, Ldha, and Hmox1. Fold change and P values for each gene are shown in parentheses. Figure adapted with permission from GeneGo Metacore Pathway Maps.
